Pathway figure: Akt signaling pathway
Paper: Role of Akt Activation in PARP Inhibitor Resistance in Cancer. Ferenc Gallyas, et al. Cancers (Basel). 2020 Mar;12(3):532. PMC7139751, F1
Automatic matches of the figure's words to Homo sapiens gene names (unchecked): PTEN, PI3, RICTOR, MTOR, MLST8, PDK1, DEPTOR, TSC2, TSC1, BAD, TBC1D7, RHEB

Caption: Schematic representation of the Akt signaling pathway. Pointed arrows denote activation while arrows with flat end represent inhibition. P indicates phosphorylation. AS160, Akt substrate of 160 kDa; Bad, Bcl-2 associated agonist of cell death; Deptor, dishevelled, Egl-10, and Pleckstrin domain-containing mTOR-interacting protein; FOXO, class O of forkhead box transcription factors; Gαβγ, G protein subunits; GF, growth factor; GRF, growth-related factor; GPCR, G protein-coupled receptor; GS, glycogen synthase; GSK, GS kinase; mLST8, mammalian lethal with Sec13 protein 8; mSINI, mammalian stress-activated protein kinase interacting protein; mTOR, mammalian target of rapamycin; mTORC, mTOR complex; Nrf2, nuclear factor erythroid 2-related factor 2; PDK, 3-phosphoinositide-dependent protein kinase; PI3K, phosphatidylinositol-3 kinase; PIP2 phosphatidylinositol-bisphosphate; PIP3, phosphatidylinositol-3,4,5-trisphosphate; PKB, protein kinase B; PRAS40, proline-rich Akt substrate of 40 kDa; Protor, protein observed with rictor; PTEN, phosphatase and tensin homolog; Raptor, regulatory protein associated with mTOR; Rheb, Ras homolog enriched in brain; Rictor, rapamycin-insensitive companion of mTOR; RTK, Tyrosine kinase receptor; SHIP, phosphoinositide phosphatase; TBC1D7, TBC1 domain family member 7; TSC, tuberous sclerosis protein.
